Vitamin K Metabolism 1610307897 (PW124428)

Organism: Homo sapiens
Category: Metabolic

Description:
Vitamin K describes a group of lipophilic, hydrophobic vitamins that exist naturally in two forms (and synthetically in three others): vitamin K1, which is found in plants, and vitamin K2, which is synthesized by bacteria. Vitamin K is an important dietary component because it is necessary as a cofacter in the activation of vitamin K dependent proteins. Metabolism of vitamin K occurs mainly in the liver. In the first step, vitamin K is reduced to its quinone form by a quinone reductase such as NAD(P)H dehydrogenase. Reduced vitamin K is the form required to convert vitamin K dependent protein precursors to their active states. It acts as a cofactor to the integral membrane enzyme vitamin K-dependent gamma-carboxylase (along with water and carbon dioxide as co-substrates), which carboxylates glutamyl residues to gamma-carboxy-glutamic acid residues on certain proteins, activating them. Each converted glutamyl residue produces a molecule of vitamin K epoxide, and certain proteins may have more than one residue requiring carboxylation. To complete the cycle, the vitamin K epoxide is returned to vitamin K via the vitamin K epoxide reductase enzyme, also an integral membrane protein. The vitamin K dependent proteins include a number of important coagulation factors, such as prothrombin. Thus, warfarin and other coumarin drugs act as anticoagulants by blocking vitamin K epoxide reductase.

Proteins:
NAD(P)H dehydrogenase [quinone] 1 (NQO1, P15559); Vitamin K epoxide reductase complex subunit 1 (VKORC1, Q9BQB6); Vitamin K-dependent gamma-carboxylase (GGCX, P38435)

Compounds and other labels in the diagram:
Carbon dioxide; Hydrogen Ion; Liver; Oxidized dithiothreitol; Oxygen; Peptidyl-4-carboxyglutamate; Peptidyl-glutamate; Water

References:
PMID 20116943